Gamma-aminobutyric acid receptor-associated protein (gene GABARAP, UniProt Q9GJW7, BMDBP02177)

Organism: Bos taurus
Type: enzyme
General function: Involved in protein transport
Specific function: Ubiquitin-like modifier that plays a role in intracellular transport of GABA(A) receptors and its interaction with the cytoskeleton. Involved in apoptosis. Involved in autophagy. Whereas LC3s are involved in elongation of the phagophore membrane, the GABARAP/GATE-16 subfamily is essential for a later stage in autophagosome maturation (By similarity).

Associated metabolites:
Gamma-Aminobutyric acid